pentachlorophenol degradation in Streptomyces coelicolor A3(2)
Subsystem of Sco-GEM, a genome-scale metabolic model of Streptomyces coelicolor A3(2). It holds 1 reaction and 1 gene.
The model file names no subsystems; reactions are grouped by the subsystem or pathway that their identifiers have in BiGG, VMH, KEGG or MetaCyc, so a group may be only a fragment of its pathway.

- NADH + 2,3,5,6-tetrachloro-1,4-benzoquinone → H+ + NAD+ + 2,3,5,6-tetrachlorohydroquinone in the cytoplasm. tetrachlorobenzoquinone reductase (EC 1.1.1.404), encoded by G_SCO6678 [SCO6678].